type III secretion system export apparatus protein
KEGG ortholog K22507
Symbol: spaP

Functional classification:
- KEGG Orthology (KO) > Brite Hierarchies > Protein families: signaling and cellular processes > Secretion system
- Secretion system > Type III secretion system > Type III secretion core apparatus

Cross-references:
- COG: COG4790
- TC: 3.A.6.1

References:
- Groisman EA and Ochman H. Cognate gene clusters govern invasion of host epithelial cells by Salmonella typhimurium and Shigella flexneri. EMBO J 12:3779-87 (1993) PMID:8404849
